MNXR111636: isopentenyladenosine-5'-monophosphate,NADPH---hemoprotein reductase:oxygen oxidoreductase (trans-zeatin-riboside-monophosphate-forming)

Reaction: N(6)-(dimethylallyl)adenosine 5'-phosphate (MNXM2134) + [Reduced NADPH---hemoprotein reductase] (MNXM728239) + O2 (MNXM735438) = 9-ribosyl-trans-zeatin 5'-phosphate (MNXM3375) + [Oxidized NADPH---hemoprotein reductase] (MNXM729103) + H2O (WATER)
Not balanced or not checked.

The same reaction in each source database:
- KEGG R08055 (isopentenyladenosine-5'-monophosphate,NADPH---hemoprotein reductase:oxygen oxidoreductase (trans-zeatin-riboside-monophosphate-forming)): N6-(delta2-Isopentenyl)-adenosine 5'-monophosphate + [Reduced NADPH---hemoprotein reductase] + Oxygen <=> trans-Zeatin riboside monophosphate + [Oxidized NADPH---hemoprotein reductase] + H2O
